mir148 (ZFIN:ZDB-MIRNAG-090929-160)
GO-CAM causal activity model. Organism: Danio rerio.

Annotated activities:
- dre-mir-148 acts causally upstream of or within brain development [PMID 23869555]